E3 ubiquitin ligase: DCAF12 (DDB1 and CUL4 associated factor 12)
Species: Homo sapiens
Database: UbiBrowser, known E3 ligase substrates
Description: E3 family: DWD

Substrates (2):
- MAGEA3 (MAGE family member A3): Proteomic analysis reveals that degradation of MAGE-A3/6 is controlled by the CRL4-DCAF12 E3 ubiquitin ligase; PMID 31267705
- MAGEA6 (MAGE family member A6): Regulation of MAGE-A3/6 by the CRL4-DCAF12 ubiquitin ligase and nutrient availability.; PMID 31267705
